# ZNF367
Organism: Homo sapiens
Identifier: Q7RTV3
Protein name: Zinc finger protein 367

Regulation collected from pathway and interaction resources:
AR (Androgen receptor) regulates transcription of ZNF367 [HTRIdb; PMID 20610535]
E2F4 (Transcription factor E2F4) regulates transcription of ZNF367 [ENCODE-proximal, HTRIdb, PAZAR, ReMap, DoRothEA confidence B; PMID 17531812]
STAT1 (Signal transducer and activator of transcription 1-alpha/beta) represses transcription of ZNF367 [ORegAnno, PAZAR, DoRothEA confidence A; PMID 22951020]

Intercellular roles and location: intracellular